MNXR137171: NADPH-dependent 1-acyldihydroxyacetone phosphate reductase

Reaction: NADP(+) (MNXM5) + Acylglycerone phosphate (MNXM731567) = 1-Acyl-sn-glycerol 3-phosphate (MNXM728511) + NADPH (MNXM738702)
Not balanced or not checked.
Compounds:
- NADP(+) (MNXM5; chebi:58349), C21H25N7O17P3, charge -3, SMILES NC(=O)C1=CC=C[N+]([C@@H]2O[C@H](COP(=O)([O-])OP(=O)([O-])OC[C@H]3O[C@@H](N4C=NC5=C4N=CN=C5N)[C@H](OP(=O)([O-])[O-])[C@@H]3O)[C@@H](O)[C@H]2O)=C1
- Acylglycerone phosphate (MNXM731567; seedM:cpd12300), C4H4O7P*, charge -2, SMILES [*]C(=O)OCC(=O)COP(=O)([O-])[O-]
- 1-Acyl-sn-glycerol 3-phosphate (MNXM728511; seedM:cpd00517), C4H6O7P*, charge -2, SMILES [*]C(=O)OC[C@@H](O)COP(=O)([O-])[O-]
- NADPH (MNXM738702; chebi:57783), C21H26N7O17P3, charge -4, SMILES NC(=O)C1=CN([C@@H]2O[C@H](COP(=O)([O-])OP(=O)([O-])OC[C@H]3O[C@@H](N4C=NC5=C4N=CN=C5N)[C@H](OP(=O)([O-])[O-])[C@@H]3O)[C@@H](O)[C@H]2O)C=CC1

The same reaction in each source database:
- ModelSEED rxn12866 (NADPH-dependent 1-acyldihydroxyacetone phosphate reductase; AYR1): NADP + 4 H+ + Acylglycerone phosphate = NADPH + 1-Acyl-sn-glycerol 3-phosphate
